MNXR143822: RXN-11853.c

Reaction: UDP (MNXM1102128) + beta-Glucopyranosyl anthranilate (MNXM16099) = UDP-alpha-D-glucose (MNXM1364019) + anthranilate (MNXM188)
Mass and charge balanced.
Compounds:
- UDP (MNXM1102128; chebi:58223), C9H11N2O12P2, charge -3, SMILES O=C1C=CN([C@@H]2O[C@H](COP(=O)([O-])OP(=O)([O-])[O-])[C@@H](O)[C@H]2O)C(=O)N1
- beta-Glucopyranosyl anthranilate (MNXM16099; chebi:176467), C13H17NO7, charge 0, SMILES NC1=C(C(=O)O[C@@H]2O[C@H](CO)[C@@H](O)[C@H](O)[C@H]2O)C=CC=C1
- UDP-alpha-D-glucose (MNXM1364019; chebi:58885), C15H22N2O17P2, charge -2, SMILES O=C1C=CN([C@@H]2O[C@H](COP(=O)([O-])OP(=O)([O-])O[C@H]3O[C@H](CO)[C@@H](O)[C@H](O)[C@H]3O)[C@@H](O)[C@H]2O)C(=O)N1
- anthranilate (MNXM188; chebi:16567), C7H6NO2, charge -1, SMILES NC1=C(C(=O)[O-])C=CC=C1
EC numbers: 2.4.1; 2.4.1.-

The same reaction in each source database:
- MetaCyc RXN-11853: UDP-alpha-D-glucose + anthranilate => anthraniloyl-O-glucopyranose + UDP
- ModelSEED rxn22192 (RXN-11853.c): H+ + Anthranilate + UDP-GLUCOSE = UDP + 1-O-beta-D-Glucopyranosyl anthranilate
- ModelSEED rxn37097 (RXN-11853.c.metaexp.CPD-12575): UDP-glucose + H+ + Anthranilate = UDP + 1-O-beta-D-Glucopyranosyl anthranilate
